A KEGG ortholog group

[Reactions catalysed]
- Choline + Oxygen + 2 Reduced ferredoxin + 2 H+ <=> Betaine aldehyde + 2 H2O + 2 Oxidized ferredoxin (R07409)

[Pathways]
- Glycine, serine and threonine metabolism (map00260)
- One carbon pool by folate (map00670)
- Metabolic pathways (map01100)

[Modules]
- Betaine biosynthesis, choline => betaine (M00555)

[Functional classification]
- Enzymes > 1. Oxidoreductases > 1.14  Acting on paired donors, with incorporation or reduction of molecular oxygen > 1.14.15  With reduced iron-sulfur protein as one donor, and incorporation of one atom of oxygen into the other donor > 1.14.15.7  this ortholog

Name of this ortholog: choline monooxygenase
KEGG ortholog K00499
Symbol: CMO
EC: 1.14.15.7

[Genes in model organisms]
- Arabidopsis thaliana (thale cress): AT4G29890
- Oryza sativa japonica (Japanese rice): 9272377

[Cross-references]
- GO: 0019133

[References]
- Rathinasabapathi B et al. Choline monooxygenase, an unusual iron-sulfur enzyme catalyzing the first step of glycine betaine synthesis in plants: prosthetic group characterization and cDNA cloning. Proc Natl Acad Sci U S A 94:3454-8 (1997) PMID:9096415
